EC 1.2.1.74: abieta-7,13-dien-18-al dehydrogenase

Reaction catalysed:
- abieta-7,13-dien-18-al + NAD(+) + H2O = abieta-7,13-dien-18-oate + NADH + 2 H(+)
Other names: abietadienal dehydrogenase
Comments:
- Abietic acid is the principle component of conifer resin.
- This enzyme catalyzes the last step of the pathway of abietic acid biosynthesis in Abies grandis (grand fir).
- The activity has been demonstrated in cell-free stem extracts of A. grandis, was present in the cytoplasm, and required NAD(+) as cofactor.
- The enzyme is expressed constitutively at a high level, and is not inducible by wounding of the plant tissue.
Class: Oxidoreductases (EC 1.-.-.-) > Acting on the aldehyde or oxo group of donors (EC 1.2.-.-) > With NAD(+) or NADP(+) as acceptor (EC 1.2.1.-)
Rhea reactions: abieta-7,13-dien-18-al + NAD(+) + H2O = abieta-7,13-dien-18-oate + NADH + 2 H(+) (RHEA:26225)
